Pathway: N(7)-methylguanine-tRNA biosynthesis
Organism: Ruegeria sp. (strain TM1040) (Silicibacter sp.)

Class: tRNA modification

Member: tRNA (guanine-N(7)-)-methyltransferase, gene trmB (TM1040_0195), UniProt Q1GK88, EC 2.1.1.33
  guanosine(46) in tRNA + S-adenosyl-L-methionine = N(7)-methylguanosine(46) in tRNA + S-adenosyl-L-homocysteine [RHEA:42708]
  Evidence for the pathway: by sequence model
